Possible Homo sapiens genes, matched automatically to the figure's text: TP53, CTNNB1, TNF

Caption: Conceptual model: interplay of Wnt signaling, metabolic state, and immune modulation in DCIS progression to TNBC. This conceptual model illustrates the coordinated interplay among tumor intrinsic genomic instability and proliferative stress, Wnt signaling, metabolic state, and immune modulation in driving progression from ductal carcinoma in situ (DCIS) to aggressive phenotypes such as triple negative breast cancer (TNBC). Early genomic alterations, including TP53 dysfunction, copy number alterations, centrosome amplification, and heightened proliferative signaling (Ki 67), generate intrinsic oncogenic and mitotic stress that predisposes epithelial cells to malignant evolution. In parallel, dysregulation of Wnt/β catenin signaling promotes epigenetic reprogramming, stemness, and epithelial–mesenchymal transition (EMT), while metabolic alterations—including obesity, lipid accumulation, and insulin resistance—contribute to a chronic pro inflammatory state. Concurrently, immune dysregulation characterized by reduced anti-tumor immune activity and increased pro tumorigenic signaling (e.g., M2 macrophage polarization and cytokines such as IL 6 and TNF α) further reshapes the tumor microenvironment (TME). These convergent pathways drive TME reprogramming marked by enhanced inflammation, immune evasion, angiogenesis, and cellular plasticity, creating conditions permissive for invasive progression. Key biomarkers associated with these processes include TP53 alterations, KIFC1 mediated centrosome clustering, Ki 67-associated proliferative signaling, and β catenin activation. Arrows indicate directionality of influence: solid arrows represent causal or functional contributions to tumor progression, while curved arrows within the TME denote reinforcing feedback loops among inflammatory signaling, immune evasion, and stemness. The gradient arrow from DCIS to TNBC reflects increasing disease aggressiveness. This model is informed by prior studies linking Wnt/β-catenin signaling, metabolic dysregulation, and immune microenvironment remodeling to breast cancer progression and aggressive phenotypes [85,86,87,102,103,104,105,106,107]
Paper: Racial Disparity in Ductal Carcinoma in Situ: Risk-Predictive and Actionable Biomarkers for Early Intervention. Dana Franklin, et al. Cancers (Basel). 2026 Jun;18(11). PMC13255742, F2
Pathway figure: Conceptual model: interplay of Wnt signaling, metabolic state, and immune modulation in DCIS progression to TNBC
